Subunit: KIF5B
Organism: Homo sapiens

Complexes listed under this subunit:
- KIF5B-SPG33 complex: KIF5B, ZFYVE27 [CORUM; PMID 21976701]
- PLEKHM2-KIF5B complex: KIF5B, PLEKHM2 [CORUM, Compleat; PMID 15905402]
- Kif5b-Dtnb complex: KIF5C, DTNB, KIF5B, DTNA [Compleat; PMID 14600269]
- KIF5B x2 [PDB; PDB:5lt1, PDB:5lt2, PDB:5lt3, PDB:9l6k, PDB:5lt4, PDB:9l78]
- KLC2-nKHC-uKHC kinesin complex: KIF5C, KIF5B, KIF5A, KLC2 [Compleat; PMID 9624122]